A pathway curated in 1 organisms.

Members:
- Minor teichoic acid biosynthesis protein GgaA, 1 protein
- Minor teichoic acid biosynthesis protein GgaB, 1 protein
- Glycerol-3-phosphate cytidylyltransferase (EC 2.7.7.39), 1 protein: sn-glycerol 3-phosphate + CTP + H(+) = CDP-glycerol + diphosphate
- Probable undecaprenyl-phosphate N-acetylglucosaminyl 1-phosphate transferase (EC 2.7.8.33), 1 protein: di-trans,octa-cis-undecaprenyl phosphate + UDP-N-acetyl-alpha-D-glucosamine = N-acetyl-alpha-D-glucosaminyl-di-trans,octa-cis-undecaprenyl diphosphate + UMP

Pathway: poly(glucopyranosyl N-acetylgalactosamine 1-phosphate) teichoic acid biosynthesis (cell wall biogenesis).
